Causal activity model. Organism: Homo sapiens.

1. activity of AREG [direct assay: PMID 8702723]
   is causally upstream of or within ERBB2-EGFR signaling pathway [direct assay: PMID 8702723]

2. receptor ligand activity, enabled by AREG [direct assay: PMID 8702723]
Other statements:
- AREG (located in extracellular region) [direct assay: PMID 8702723]

Gene products: AREG

Model: AREG (HGNC:651)